Pathway figure: Deregulated cell signaling pathways targeted by Bergenin
Paper: Bergenin, a bioactive flavonoid: advancements in the prospects of anticancer mechanism, pharmacokinetics and nanoformulations. Pratibha Pandey, et al. Front Pharmacol. 2024;15(NA). PMC11743450, F3
Text mining of the figure suggests these Homo sapiens genes: STAT3, MTOR, TLR4, MDM2, HIF1A

Caption: Deregulated cell signaling pathways targeted by Bergenin. This figure hypothesizes the mechanism of action associated with the anticancer potential of bergenin against several types of human cancers via targeting several deregulated components of cell signaling pathways including (A) ERK1/2 (Park et al., 2021), (B) JAK/STAT (Shi et al., 2019), (C) STAT3/Akt (Shi et al., 2019; Liu et al., 2021), (D) NF-kB (Xiang et al., 2020) and associated with the progression of human cancers. Bergenin has been reported to modulate the oncogene and tumor suppressor gene expression to inhibit the carcinogenesis. Modulation of these dysregulated components leads to several mechanisms that inhibit the growth of cancer cells such as apoptosis induction, growth arrest at G0/S/M phases, angiogenesis and glycolysis inhibition. PTEN, Phosphatase and TENsin homolog; AKT, AKT serine-threonine protein kinase family; mTOR, mammalian target of rapamycin; MAPK, mitogen-activated protein kinase; STAT-3, Signal transducer and activator of transcription 3
